A compound

Properties:
- Formula: C33H52O9
- Exact mass: 592.3611
- Mol weight: 592.76

Classification:
- Lipids > ST  Sterol lipids > ST01 Sterols > ST0108 Spirostanols and derivatives
- Phytochemical compounds > Terpenoids > Steroids > Spirostan
- Glycosides > O-glycosides > Saponins > Steroid

This compound is Agavoside A.
KEGG compound C08885

Cross-references:
- CAS: 56857-65-9
- PubChem: 11078
- ChEBI: 2513
- LIPIDMAPS: LMST01080006
- KNApSAcK: C00003562
- NIKKAJI: J87.106K
